iSF_1195: Alternate Carbon metabolism
Organism: Shigella flexneri 2a str. 301
1 reaction and 2 genes.

1. 2,4-dihydroxyhept-2-ene-1,7-dioic acid aldolase, EC 4.1.2.52
   2,4-Dihydroxyhept-2-enedioate → Pyruvate + Succinic semialdehyde  (cytosol)
   Genes: hpaI [SF4379] and rhmA
   KEGG R01647; MetaNetX MNXR138233

Genes: hpaI, rhmA